Reaction: UDP + beta-D-galactosyl-N-(tetracosanoyl)sphingosine = UDP-alpha-D-galactose + Glucocerebroside (homo sapiens)
Not balanced or not checked.
Compounds:
- UDP (MNXM1102128; chebi:58223), C9H11N2O12P2, charge -3, SMILES O=C1C=CN([C@@H]2O[C@H](COP(=O)([O-])OP(=O)([O-])[O-])[C@@H](O)[C@H]2O)C(=O)N1
- beta-D-galactosyl-N-(tetracosanoyl)sphingosine (MNXM1105733; chebi:75186), C48H93NO8, charge 0, SMILES CCCCCCCCCCCCC/C=C/[C@@H](O)[C@H](CO[C@@H]1O[C@H](CO)[C@H](O)[C@H](O)[C@H]1O)NC(=O)CCCCCCCCCCCCCCCCCCCCCCC
- UDP-alpha-D-galactose (MNXM1104754; chebi:66914), C15H22N2O17P2, charge -2, SMILES O=C1C=CN([C@@H]2O[C@H](COP(=O)([O-])OP(=O)([O-])O[C@H]3O[C@H](CO)[C@H](O)[C@H](O)[C@H]3O)[C@@H](O)[C@H]2O)C(=O)N1
- Glucocerebroside (homo sapiens) (MNXM5169; biggM:gluside_hs), C25H46NO8*, charge 0, SMILES [*]C(=O)N[C@@H](COC1O[C@H](CO)[C@@H](O)[C@H](O)[C@H]1O)[C@H](O)C=CCCCCCCCCCCCCC

The same reaction in each source database:
- BiGG: H+ + Galactosyl glucosyl ceramide + UDP C9H11N2O12P2 = UDPgalactose + Glucocerebroside (homo sapiens)
- BiGG: H+ + UDP C9H11N2O12P2 + Galactosyl glucosyl ceramide = Glucocerebroside (homo sapiens) + UDPgalactose

Names: UDP-GlcNAc:betaGal beta-1,3-N-acetylglucosaminyltransferase 3, Golgi apparatus; HMR 0765

Source identifiers: BiGG B3GNT39g, BiGG HMR_0765
MetaNetX MNXR96197
